2-Hydroxyfelbamate
KEGG compound C16582

Properties
Formula: C11H14N2O5
Exact mass: 254.0903
Mol weight: 254.24

Reactions
Felbamate + NADPH + H+ + Oxygen <=> 2-Hydroxyfelbamate + NADP+ + H2O (R08304, EC 1.14.14.-)

Pathways
Drug metabolism - cytochrome P450 (map00982)

Cross-references
PubChem: 51090910
ChEBI: 80583
NIKKAJI: J440.349E
